Tyrosine biosynthetic pathway
The structure of Haemophilus influenzae prephenate dehydrogenase suggests unique features of bifunctional TyrA enzymes. Hsiu-Ju Chiu, et al. Acta Crystallogr Sect F Struct Biol Cryst Commun. 2010 Oct 1;66(Pt 10):1317-1325. PMC2954222, F1

Tyrosine biosynthetic pathway. The figure is modified from The Enzyme Database (http://www.enzyme-database.org).
